A KEGG ortholog group

Reactions catalysed:
  KDO2-lipid A + H2O <=> 3'-O-Deacylated KDO2-lipid A + (R)-3-(Tetradecanoyloxy)tetradecanoic acid (R12196)
  4'-Dephosphorylated 1-PEtN-KDO-lipid A + H2O <=> H. pylori KDO-lipid A + (R)-3-(Tetradecanoyloxy)hexadecanoic acid (R12204)

Pathways:
  Lipopolysaccharide biosynthesis (map00540)
  Metabolic pathways (map01100)

Modules:
  KDO2-lipid A modification pathway (M00867)

Functional classification:
  KEGG Orthology (KO) > Brite Hierarchies > Protein families: metabolism > Lipopolysaccharide biosynthesis proteins
  Lipopolysaccharide biosynthesis proteins > Lipid A

This ortholog is lipid A 3-O-deacylase.
KEGG ortholog K09953
Symbol: lpxR
EC: 3.1.1.-

Cross-references:
  COG: COG3528

References:
  Reynolds CM et al. An outer membrane enzyme encoded by Salmonella typhimurium lpxR that removes the 3'-acyloxyacyl moiety of lipid A. J Biol Chem 281:21974-87 (2006) doi:10.1074/jbc.M603527200
  Cullen TW et al. Helicobacter pylori versus the host: remodeling of the bacterial outer membrane is required for survival in the gastric mucosa. PLoS Pathog 7:e1002454 (2011) doi:10.1371/journal.ppat.1002454
